Events in order:
1. Molecular initiating event: Activation, PPARα [molecular level]
2. Key event: Decrease, Steroidogenic acute regulatory protein (STAR) [cellular level]
3. Key event: Decrease, Translocator protein (TSPO) [cellular level]
4. Key event: Reduction, Cholesterol transport in mitochondria [cellular level]
5. Key event: Reduction, Testosterone synthesis in Leydig cells [cellular level]
6. Key event: Decrease, circulating testosterone levels [tissue level]
7. Adverse outcome: Malformation, Male reproductive tract [organ level]
8. Adverse outcome: decreased, Fertility [individual level]

Causal links:
- Decrease, Steroidogenic acute regulatory protein (STAR) -> Reduction, Cholesterol transport in mitochondria (adjacent, evidence moderate)
- Decrease, Translocator protein (TSPO) -> Reduction, Cholesterol transport in mitochondria (adjacent, evidence low)
- Malformation, Male reproductive tract -> decreased, Fertility (adjacent, evidence high)
- Reduction, Cholesterol transport in mitochondria -> Reduction, Testosterone synthesis in Leydig cells (adjacent, evidence moderate)
- Reduction, Testosterone synthesis in Leydig cells -> Decrease, circulating testosterone levels (adjacent, evidence high)
- Activation, PPARα -> Decrease, Steroidogenic acute regulatory protein (STAR) (non-adjacent, evidence moderate)
- Activation, PPARα -> Decrease, Translocator protein (TSPO) (non-adjacent, evidence low)
- Decrease, circulating testosterone levels -> Malformation, Male reproductive tract (non-adjacent, evidence high)

Taxa (evidence): rat (moderate), human (low), mouse (moderate)
Life stages: Development (high)
Sex: Male (high)

Name: PPARα activation in utero leading to impaired fertility in males
Adverse outcome pathway 18, AOP-Wiki. Short name: PPARα activation leading to impaired fertility
OECD status: Under Review

Abstract:
This AOP links the activation of Peroxisome Proliferator Activated Receptor α (PPARα) to the developmental/reproductive toxicity in male. The development of this AOP relies on evidence collected from rodent models and incorporates human mechanistic and epidemiological data. The PPARα is a ligand-activated transcription factor that belongs to the nuclear receptor family, which also includes the steroid and thyroid hormone receptors. The hypothesis that PPARα action is the mechanistic basis for effects on the reproductive system arises from limited experimental data indicating relationships between activation of this receptor and impairment of steroidogenesis leading to reproductive toxicity. PPARs play important roles in the metabolic regulation of lipids, of which cholesterol, in particular, being a precursor of steroid hormones, makes the link between lipid metabolism to effects on reproduction. The key events in the pathway comprise the activation of PPARα, followed by the disruption cholesterol transport in mitochondria, impairment of hormonal balance which leads to malformation of the reproductive tract in males which may lead to impaired fertility. The PPARα-initiated AOP to rodent male developmental toxicity is a first step for structuring current knowledge about a mode of action which is neither AR-mediated nor via direct steroidogenesis enzymes inhibition. In the current form the pathway lays a strong basis for linking an endocrine mode of action with an apical endpoint, a prerequisite requirement for the identification of endocrine disrupting chemicals. This AOP is complemented with a structured data collection which will serve as the basis for further quantitative development of the pathway.

Evidence for chemical initiation (Activation, PPARα):
Fibrates are ligands of PPARα (Staels et al. 1998).
Phthalates
MHEP (CAS 4376-20-9) directly binds in vitro to PPARα (Lapinskas et al. 2005) and activates this receptor in transactivation assays PPARα (Lapinskas et al. 2005), (Maloney and Waxman 1999), (Hurst and Waxman 2003), (Bility et al. 2004), (Lampen, Zimnik, and Nau 2003), (Venkata et al. 2006) ]. DEHP (CAS 117-81-7) has not been found to bind and activate PPARα (Lapinskas et al. 2005), (Maloney and Waxman 1999). However, the recent studies shown activation of PPARα (ToxCastTM Data).
Notably, PPARα are responsive to DEHP in vitro as they are translocated to the nucleus (in primary Sertoli cells) (Dufour et al. 2003), (Bhattacharya et al. 2005). Expression of PPARα [mRNA and protein] has been reported to be also modulated by phthtalates: (to be up-regulated in vivo upon DEHP treatment (Xu et al. 2010) and down-regulated by Diisobutyl phthalate (DiBP) (Boberg et al. 2008)).
Perfluorooctanoic Acid (PFOA) is known to activate PPARα (Vanden Heuvel et al. 2006).
Organotin
Tributyltin (TBT) activates all three heterodimers of PPAR with RXR, primarily through its interaction with RXR (le Maire et al. 2009)

Regulatory relevance (decreased, Fertility):
Under REACH, information on reproductive toxicity is required for chemicals with an annual production/importation volume of 10 metric tonnes or more. Standard information requirements include a screening study on reproduction toxicity (OECD TG 421/422) at Annex VIII (10-100 t.p.a), a prenatal developmental toxicity study (OECD 414) on a first species at Annex IX (100-1000 t.p.a), and from March 2015 the OECD 443(Extended One-Generation Reproductive Toxicity Study) is reproductive toxicity requirement instead of the two generation reproductive toxicity study (OECD TG 416). If not conducted already at Annex IX, a prenatal developmental toxicity study on a second species at Annex X (≥ 1000 t.p.a.).
Under the Biocidal Products Regulation (BPR), information is also required on reproductive toxicity for active substances as part of core data set and additional data set (EU 2012, ECHA 2013). As a core data set, prenatal developmental toxicity study (EU TM B.31) in rabbits as a first species and a two-generation reproduction toxicity study (EU TM B.31) are required. OECD TG 443 (Extended One-Generation Reproductive Toxicity Study) shall be considered as an alternative approach to the multi-generation study.) According to the Classification, Labelling and Packaging (CLP) regulation (EC, 200; Annex I: 3.7.1.1): a) “reproductive toxicity” includes adverse effects on sexual function and fertility in adult males and females, as well as developmental toxicity in the offspring; b) “effects on fertility” includes adverse effects on sexual function and fertility; and c) “developmental toxicity” includes adverse effects on development of the offspring.

Regulatory relevance (Malformation, Male reproductive tract):
In regulatory hazard identification and risk assessment of chemicals malformations of male genitalia are considered as a chemically induced adverse outcome that is used for risk assessment and management purposes. The prenatal developmental toxicity study (TG 414) is the method for examining embryo-foetal toxicity as a consequence of exposure during pregnancy. Parental and offspring growth, development and viability are the relevant endpoints in generation studies (OECD TG 415/416/443). These guidelines are implemented in a number of occasions where the reproductive /developmental toxicity have to be assessed in order to comply with relevant EU regulations.
Under REACH, information on reproductive toxicity is required for chemicals with an annual production/importation volume of 10 metric tonnes or more. Standard information requirements include a screening study on reproduction toxicity (OECD TG 421/422) at Annex VIII (10-100 t.p.a), a prenatal developmental toxicity study (OECD 414) on a first species at Annex IX (100-1000 t.p.a), and from March 2015 the OECD 443(Extended One-Generation Reproductive Toxicity Study) is reproductive toxicity requirement instead of the two generation reproductive toxicity study (OECD TG 416). If not conducted already at Annex IX, a prenatal developmental toxicity study on a second species at Annex X (≥ 1000 t.p.a.).
Under the Biocidal Products Regulation (BPR), information is also required on reproductive toxicity for active substances as part of core data set and additional data set (EU 2012, ECHA 2013). As a core data set, prenatal developmental toxicity study (EU TM B.31) in rabbits as a first species and a two-generation reproduction toxicity study (EU TM B.31) are required. OECD TG 443 (Extended One-Generation Reproductive Toxicity Study) shall be considered as an alternative approach to the multi-generation study.
According to the Classification, Labelling and Packaging (CLP) regulation (EC, 200; Annex I: 3.7.1.1): a) “reproductive toxicity” includes adverse effects on sexual function and fertility in adult males and females, as well as developmental toxicity in the offspring; b) “effects on fertility” includes adverse effects on sexual function and fertility; and c) “developmental toxicity” includes adverse effects on development of the offspring.
AGD is a reproductive endpoint, assessment of AGD is mandatory in OECD TG 443, 415/416 (OECD 2012).

Overall assessment:
Biological plausibility, coherence, and consistency of the experimental evidence
In the presented AOP it is hypothesized that the key events occur in a biologically plausible order prior to the development of adverse outcomes. The PPARα activators have been shown to alter steroidogenesis and impair reproduction [see reviews (Corton and Lapinskas 2004), (Latini et al. 2008), (David 2006)]. However, there are some conflicting reports on the involvement of PPARα as MIE of the proposed AOP (Johnson, Heger, and Boekelheide 2012), (David 2006). The biochemistry of steroidogenesis and the predominant role of the gonad in synthesis of the sex steroids are well established. Steroidogenesis is a complex process that is dependent on the availability of cholesterol in mitochondria. Perturbation of genes responsible for cholesterol transport and steroidogenic enzyme activities in the Leydig cell will lead to a decrease in testicular testosterone (T) production. As a consequence, androgen-dependent tissue differentiation/development is adversely affected. The physical manifestation of this event may be reproductive tract malformation and possibly leads to impaired fertility.
Concordance of dose-response relationships
This is a qualitative description of the pathway; the currently available studies provide quantitative information on dose-response relationships only partially. Experimental data are based on exposure to phthalates and indicate that key events of this pathway occur at similar dose levels. The effects of altered gene expression levels that are responsible for the cholesterol transport into the Leydig cells were shown at >50 mg/kg/bw, a dose at which foetal T was decreased and anatomical malformations (hypospadias) were produced (Mylchreest, Cattley, and Foster 1998), (Mylchreest 2000), (Akingbemi 2001), (Lehmann et al. 2004). Tailored experiments are required for the exploration of quantitative linkages.
Temporal concordance among the key events and the adverse outcome
This AOP bridges two life stages: the AOs are results of the chemical exposure during a critical prenatal period for male development, the masculinization programming window (MPW), within which androgens must act to ensure the correct development of the male reproductive tract (Welsh et al. 2008). Therefore, the AOP focuses on the exposures within the MPW (15.5–18.5 GD days in rats). The temporal relationship of exposure to gestation day has been investigated using phthalates and it has been demonstrated that the gestational timing of exposure is important for the production of the adverse effects on the male reproductive tract (reviewed in (Ema 2002)). Moreover, the temporal relationship between alterations of gene expression and changes in testosterone production has been investigated for phthalates (DBP) (Lehmann et al. 2004), (Thompson et al. 2005). Initial increases in gene expression are followed by decreases in the expression of genes which are associated with steroidogenesis. The observed decreased steroidogenesis and subsequent decrease in testosterone levels is well established as precursors to anatomical changes in the developing male reproductive tract. Thus, those key events of gene expression are temporally consistent with subsequent events, however complete temporal concordance studies are missing.
Strength, consistency, and specificity of association of adverse effect and initiating event
The strength of the chosen chemical initiators as PPARα activators was shown to partially correlate with their ability to act as a male reproductive toxicant (Corton and Lapinskas 2004). The presented key events leading to a decrease in steroidogenesis are plausible and consistent with the observed effects. There is coherence between decreased testosterone synthesis and malformations.
Alternative mechanism(s) or MIE(s) described which may contribute/synergise the postulated AOP
The inhibitory effect of PPARα activation seems to be attributable to an impairment of the multistep process of cholesterol mobilization, transport into mitochondria, and steroidogenesis leading to impaired androgens production. Therefore, it is plausible that several other mechanisms may contribute to/synergise with this AOP. For example, activation of other isoforms of PPARs (PPARβ/δ or/and γ) is hypothesised to be relevant for the pathway (Lapinskas et al. 2005), (Shipley and Waxman 2004).
PPARγ activation
Opposing effects of PPARγ ligands (thiazolidinediones, TZD) on androgen levels and/or production in male humans (Dunaif et al. 1996), (Bloomgarden, Futterweit, and Poretsky 2001), (Vierhapper, Nowotny, and Waldhäusl 2003) and animal models have been described (Kempná et al. 2007), (Gasic et al. 1998), (Mu et al. 2000), (Arlt, Auchus, and Miller 2001), (Minge, Robker, and Norman 2008), (Gasic et al. 2001), (Veldhuis, Zhang, and Garmey 2002). In rats no effects of PPARγ ligand (rosiglitazone) on production or total circulating testosterone levels were seen (Boberg et al. 2008), however a decrease in basal or induced testosterone production occurred in the Leydig cells of rosiglitazone-treated rats (Couto et al. 2010).
Moreover, there are contradicting reports as to the presence of PPARγ in the foetal testes (Hannas et al. 2012). Few others transcription factors involved in regulation of lipid metabolism are hypothesized to mediate effects on fetal Leydig cell gene expression like sterol regulatory element–binding protein (SREBP) (Lehmann et al. 2004), (Shultz 2001), CCAAT/enhancer-binding protein-β (CEBPB) (Kuhl, Ross, and Gaido 2007) or NR5A1 (also known as steroidogenic factor 1; Sf1) (Borch et al. 2006). The downstream effects in the pathway might be due to the constellation of earlier events in fetal Leydig cells leading to decrease testosterone production and connected adverse outcomes. Alternative/synergistic MIEs relating to this pathway are hypothesised in the KER description. At present there are no strong views on the other possible MIEs.
Uncertainties, inconsistencies and data gaps
The major uncertainty in this AOP is the functional relationship between (MIE) PPARα activation leading to cholesterol transport reduction; possible mechanisms have been proposed but strong experimental support is missing and some conflicting data are reported. The dose response data to support this relationship are lacking. Studies exploring the role of PPARα using PPARα knockout mice showed that prenatal exposure to phthalates caused developmental malformations in both wild-type and PPARα knockout mice, thus suggesting a PPARα-independent mechanism. However, it is difficult to draw any conclusion on the role of PPARα in phthalate-related reproductive toxicity since the intrauterine administration of phthalate (DEHP) occurred before the critical period of reproductive tract differentiation (Peters et al. 1997). Intrauterine DEHP-treated PPARα-deficient mice, developed delayed testicular, renal and developmental toxicities, but no liver toxicity, compared to wild types, thus confirming the early observation by Lee et al. about the PPARα dependence of liver response and, more importantly, indicating that DEHP may induce reproductive toxicity through both PPARα-dependent and -independent mechanism (Ward et al. 1998). PPARα-independent reproductive toxicity observed by Ward et al. may conceivably be mediated by other PPAR isoforms, such as PPARβ and PPARγ, or by a non-receptor-mediated organ-specific mechanism (Barak et al. 1999). Other studies showed that the administration of DEHP resulted in milder testis lesions and higher testosterone levels in PPARα-null mice than in wild-type mice (Gazouli 2002). A more recent report, investigating the role of PPARα, showed decreased testosterone levels in PPARα(−/−) null control mice, suggesting a positive constitutive role for PPARα in maintaining Leydig cell steroid formation (Borch et al. 2006).
Inconsistencies Genomic studies by Hannas et al., demonstrated that PPARα agonist Wy-14,643, did not reduce foetal testicular testosterone production following gestational day 14–18 exposure, suggesting that the antiandrogenic activity of phthalates is not PPARα mediated (Hannas et al. 2012). Similarly, recent report by Furr et al. did not observe testosterone decrease after administration of Wy-14,643 in rat ( ex vivo) (Furr et al. 2014).
Data Gaps: Complete/pathway driven studies to investigate the effects of PPARs and their role in male reproductive development are lacking. For establishing a solid quantitative and temporal coherent linkage, mode of action framework analysis for PPAR α mediated developmental toxicity are needed. This approach has been applied for the involvement of PPAR α in liver toxicity (Corton et al. 2014), (Wood et al. 2014).

Domain of applicability:
Empirical information on dose-response relationships between the KEs, are not available, however there are solid empirical data that would inform a computational, predictive model for reproductive toxicity via PPARα activation.
Life Stage Applicability
This AOP is relevant for developing (prenatal) male.
Taxonomic Applicability
The experimental support for the pathway is mainly based on the animal (rat studies). Conflicting reports comes from the studies on mouse. Studies in mice report contradictory results. Recently, studies by Furr et al revealed that fetal T production can be inhibited by exposure to a phthalates in utero (CD-1 mice), but at a higher dose level than required in rats and causing systemic effects (Furr et al. 2014). However there are some earlier reports that chronic dietary administration of phthalates produces adverse testicular effects and reduces fertility in CD-1 mice (Heindel et al. 1989)
Sex Applicability
This AOP applies to males only.

Essentiality of the key events:
KRs | Essentiality - KEs | level of confidence | | |
PPAR alpha, Activation | PPAR alpha activation was found to indirectly alter the expression of genes involved in cholesterol transport in mitochondria | very weak
TSPO; StAR decrease | Alterations in the amount of cholesterol transport proteins in mitochondria impact on the levels of substrate for steroid hormones production. | weak
cholesterol transport in mitochondria, reduction | Production of steroid hormones depends on the availability of cholesterol to the enzymes in the mitochondrial matrix. Decreasing the amount of cholesterol inside the mitochondria will result in a diminished amount of substrate for hormone (testosterone) synthesis. | moderate
Testosterone synthesis, reduction | The gonads are generally considered the major source of circulating androgens. Consequently, if testosterone synthesis by testes is reduced, testosterone concentrations would be expected to decrease unless there are concurrent reductions in the rate of T catabolism. | strong
Testosterone, reduction | Male sexual differentiation in general depends on androgens (T, dihydrotestosterone (DHT)), disturbances in the balance of this endocrine system by either endogenous or exogenous factors lead to male reproductive tract malformation. | strong
Male reproductive tract malformations | Androgens regulate masculinization of the external genitalia. Therefore any defects in androgen biosynthesis, metabolism or action during foetal development can reproductive tract malformation. | strong
Fertility, impaired | Impaired fertility is the endpoint of reproductive toxicity | strong

Weight of evidence:
KERs | Biological plausibility | Level of confidence | Empirical Support | Level of confidence | Inconsistencies/Uncertainties
| | | Dose-response | Temporality | Incidence | |
PPAR alpha, Activation => Translator protein (TSPO), Decrease | There is functional relationship between PPARα activation and reduction in TSPO levels. | Very Weak | KEs occur at similar dose levels | occurrence of the key events at similar dose and time point Support for solid temporal relationship is lacking | | Very Weak | Some conflicting data
PPAR alpha, Activation => Steroidogenic acute regulatory protein (StAR), decrease | There is functional relationship between PPARα activation and reduction in StAR levels. | Weak | KEs occur at similar dose levels | Support for solid temporal relationship is lacking. | | Weak | Some conflicting data
Steroidogenic acute regulatory protein (StAR), decrease and Translator protein (TSPO), Decrease => cholesterol transport in mitochondria, reduction | Changes in cholesterol transport proteins can generally be assumed to directly impact levels of cholesterol transport. | Moderate | KEs occur at similar dose levels | Support for solid temporal relationship is lacking. | | Moderate | Some conflicting data
cholesterol transport in mitochondria, reduction => testosterone synthesis, reduction | Decreasing the amount of cholesterol inside the mitochondria (e. g by decreasing the expression of enzymes like StAR or TSOP) will result in a diminished amount of substrate for hormone (testosterone) synthesis. | Moderate | KEs occur at similar dose levels | occurrence of the key events at similar dose and time point Support for solid temporal relationship is lacking. | | Moderate | Some conflicting data
testosterone, reduction => Male reproductive tract malformations | Reduction in testosterone (T) levels produced in the Leydig cell subsequently lowers the availability of its metabolite; Dihydrotestosterone (DHT).that regulates masculinization of external genitalia. Therefore any defects in androgen biosynthesis, metabolism or action during development can cause male reproductive tract malformation. | Strong | KEs occur at similar dose levels | occurrence of the key events at similar dose and time point Support for solid temporal relationship is lacking. | | Strong | No conflicting data
Male reproductive tract malformations => Fertility, impaired | Male reproductive tract malformations (congenital malformation of male genitalia) comprise any physical abnormality of the male internal or external genitalia present at birth, which may impair on fertility later in life | Moderate | KEs occur at similar dose levels | occurrence of the key events at similar dose and time point Support for solid temporal relationship is lacking. | | Moderate | No conflicting data
Table 1 Weight of Evidence Summary Table. The underlying questions for the content of the table: Dose-response Does the empirical evidence support that a change in KEup leads to an appropriate change in KEdown?; Does KEup occur at lower doses and earlier time points than KE down and is the incidence of KEup > than that for KEdown?: Incidence Is there higher incidence of KEup than of KEdown?; Inconsistencies/Uncertainties: Are there inconsistencies in empirical support across taxa, species and stressors that don’t align with expected pattern for hypothesized AOP? n.a not applicable

Quantitative considerations:
This AOP is qualitatively described; however it contains also data that may be used for further development of quantitative description.

Potential applications:
1. The AOP describes a pathway which allows for the detection of sex steroid--related endocrine disrupting modes of action, with focus on the identification of substances which affect the reproductive system. In the current form the pathway lays a strong basis for linking endocrine mode of action with an apical endpoint, a prerequisite requirement for identification of endocrine disrupting chemicals (EDC).
EDCs require specific evaluation under REACH (1907/2006, Registration, Evaluation, Authorisation and Restriction of Chemicals (EU, 2006)), the revised European plant protection product regulation 1107/2009 (EU, 2009) and use of biocidal products 528/2012 EC (EU, 2012).Amongst other agencies the US EPA is also giving particular attention to EDCs (EPA, 1998).
2. This AOP structurally represents current knowledge of the pathway from PPARα activation to impaired fertility that may provide a basis for development (and interpretation) of strategies for Integrated Approaches to Testing Assessment (IATA) to identify similar substances that may operate via the same pathway related tosex steroids disruptionand effects on reproductive tract and fertility. This AOP forms the starting point on an AOP network mapping to modes of action for endocrine disruption.
3. The AOP could inform the development of quantitative structure activity relationships, read-across models, and/or systems biology models to prioritize chemicals for further testing.

References:
Akingbemi, B. T. 2001. “Modulation of Rat Leydig Cell Steroidogenic Function by Di(2-Ethylhexyl)Phthalate.” Biology of Reproduction 65 (4) (October 1): 1252–1259. doi:10.1095/biolreprod65.4.1252. http://www.biolreprod.org/content/65/4/1252.long.
Arlt, W, R J Auchus, and W L Miller. 2001. “Thiazolidinediones but Not Metformin Directly Inhibit the Steroidogenic Enzymes P450c17 and 3beta -Hydroxysteroid Dehydrogenase.” The Journal of Biological Chemistry 276 (20) (May 18): 16767–71. doi:10.1074/jbc.M100040200. http://www.ncbi.nlm.nih.gov/pubmed/11278997.
Barak, Y, M C Nelson, E S Ong, Y Z Jones, P Ruiz-Lozano, K R Chien, A Koder, and R M Evans. 1999. “PPAR Gamma Is Required for Placental, Cardiac, and Adipose Tissue Development.” Molecular Cell 4 (4) (October): 585–95. http://www.ncbi.nlm.nih.gov/pubmed/10549290.
Bloomgarden, Z T, W Futterweit, and L Poretsky. 2001. “Use of Insulin-Sensitizing Agents in Patients with Polycystic Ovary Syndrome.” Endocrine Practice : Official Journal of the American College of Endocrinology and the American Association of Clinical Endocrinologists 7 (4): 279–86. doi:10.4158/EP.7.4.279. http://www.ncbi.nlm.nih.gov/pubmed/11497481.
Boberg, Julie, Stine Metzdorff, Rasmus Wortziger, Marta Axelstad, Leon Brokken, Anne Marie Vinggaard, Majken Dalgaard, and Christine Nellemann. 2008. “Impact of Diisobutyl Phthalate and Other PPAR Agonists on Steroidogenesis and Plasma Insulin and Leptin Levels in Fetal Rats.” Toxicology 250 (2-3) (September 4): 75–81. doi:10.1016/j.tox.2008.05.020. http://www.ncbi.nlm.nih.gov/pubmed/18602967.
Borch, Julie, Stine Broeng Metzdorff, Anne Marie Vinggaard, Leon Brokken, and Majken Dalgaard. 2006. “Mechanisms Underlying the Anti-Androgenic Effects of Diethylhexyl Phthalate in Fetal Rat Testis.” Toxicology 223 (1-2) (June 1): 144–55. doi:10.1016/j.tox.2006.03.015. http://www.sciencedirect.com/science/article/pii/S0300483X0600165X.
Corton, J Christopher, Michael L Cunningham, B Timothy Hummer, Christopher Lau, Bette Meek, Jeffrey M Peters, James A Popp, Lorenz Rhomberg, Jennifer Seed, and James E Klaunig. 2014. “Mode of Action Framework Analysis for Receptor-Mediated Toxicity: The Peroxisome Proliferator-Activated Receptor Alpha (PPARα) as a Case Study.” Critical Reviews in Toxicology 44 (1) (January): 1–49. doi:10.3109/10408444.2013.835784. http://www.ncbi.nlm.nih.gov/pubmed/24180432.
Corton, J. Christopher, and Paula J Lapinskas. 2004. “Peroxisome Proliferator-Activated Receptors: Mediators of Phthalate Ester-Induced Effects in the Male Reproductive Tract?” Toxicological Sciences 83 (1) (October 13): 4–17. doi:10.1093/toxsci/kfi011. http://www.ncbi.nlm.nih.gov/pubmed/15496498.
Couto, Janaína A, Karina L A Saraiva, Cleiton D Barros, Daniel P Udrisar, Christina A Peixoto, Juliany S B César Vieira, Maria C Lima, Suely L Galdino, Ivan R Pitta, and Maria I Wanderley. 2010. “Effect of Chronic Treatment with Rosiglitazone on Leydig Cell Steroidogenesis in Rats: In Vivo and Ex Vivo Studies.” Reproductive Biology and Endocrinology : RB&E 8 (1) (January): 13. doi:10.1186/1477-7827-8-13. http://www.rbej.com/content/8/1/13.
David, RM. 2006. “Proposed Mode of Action for in Utero Effects of Some Phthalate Esters on the Developing Male Reproductive Tract.” Toxicologic Pathology. doi:10.1080/01926230600642625. http://tpx.sagepub.com/content/34/3/209.short.
Dunaif, A, D Scott, D Finegood, B Quintana, and R Whitcomb. 1996. “The Insulin-Sensitizing Agent Troglitazone Improves Metabolic and Reproductive Abnormalities in the Polycystic Ovary Syndrome.” The Journal of Clinical Endocrinology and Metabolism 81 (9) (September): 3299–306. doi:10.1210/jcem.81.9.8784087. http://www.ncbi.nlm.nih.gov/pubmed/8784087.
Ema, Makoto. 2002. “Antiandrogenic Effects of Dibutyl Phthalate and Its Metabolite, Monobutyl Phthalate, in Rats.” Congenital Anomalies 42 (4) (December): 297–308. doi:10.1111/j.1741-4520.2002.tb00896.x. http://doi.wiley.com/10.1111/j.1741-4520.2002.tb00896.x.
Furr, Johnathan R, Christy S Lambright, Vickie S Wilson, Paul M Foster, and Leon E Gray. 2014. “A Short-Term in Vivo Screen Using Fetal Testosterone Production, a Key Event in the Phthalate Adverse Outcome Pathway, to Predict Disruption of Sexual Differentiation.” Toxicological Sciences : An Official Journal of the Society of Toxicology 140 (2) (August 1): 403–24. doi:10.1093/toxsci/kfu081. http://toxsci.oxfordjournals.org/content/140/2/403.full.
Gasic, S, Y Bodenburg, M Nagamani, A Green, and R J Urban. 1998. “Troglitazone Inhibits Progesterone Production in Porcine Granulosa Cells.” Endocrinology 139 (12) (December): 4962–6. doi:10.1210/endo.139.12.6385. http://www.ncbi.nlm.nih.gov/pubmed/9832434.
Gasic, S, M Nagamani, A Green, and R J Urban. 2001. “Troglitazone Is a Competitive Inhibitor of 3beta-Hydroxysteroid Dehydrogenase Enzyme in the Ovary.” American Journal of Obstetrics and Gynecology 184 (4) (March): 575–9. doi:10.1067/mob.2001.111242. http://www.sciencedirect.com/science/article/pii/S0002937801774340.
Gazouli, M. 2002. “Effect of Peroxisome Proliferators on Leydig Cell Peripheral-Type Benzodiazepine Receptor Gene Expression, Hormone-Stimulated Cholesterol Transport, and Steroidogenesis: Role of the Peroxisome Proliferator-Activator Receptor .” Endocrinology 143 (7) (July 1): 2571–2583. doi:10.1210/en.143.7.2571. http://endo.endojournals.org/content/143/7/2571.
Hannas, Bethany R, Christy S Lambright, Johnathan Furr, Nicola Evans, Paul M D Foster, Earl L Gray, and Vickie S Wilson. 2012. “Genomic Biomarkers of Phthalate-Induced Male Reproductive Developmental Toxicity: A Targeted RT-PCR Array Approach for Defining Relative Potency.” Toxicological Sciences : An Official Journal of the Society of Toxicology 125 (2) (February): 544–57. doi:10.1093/toxsci/kfr315. http://www.pubmedcentral.nih.gov/articlerender.fcgi?artid=3262859&tool=pmcentrez&rendertype=abstract.
Heindel, J J, D K Gulati, R C Mounce, S R Russell, and J C Lamb. 1989. “Reproductive Toxicity of Three Phthalic Acid Esters in a Continuous Breeding Protocol.” Fundamental and Applied Toxicology : Official Journal of the Society of Toxicology 12 (3) (April): 508–18. http://www.ncbi.nlm.nih.gov/pubmed/2731665.
Johnson, Kamin J, Nicholas E Heger, and Kim Boekelheide. 2012. “Of Mice and Men (and Rats): Phthalate-Induced Fetal Testis Endocrine Disruption Is Species-Dependent.” Toxicological Sciences : An Official Journal of the Society of Toxicology 129 (2) (October): 235–48. doi:10.1093/toxsci/kfs206. http://www.pubmedcentral.nih.gov/articlerender.fcgi?artid=3491958&tool=pmcentrez&rendertype=abstract.
Kempná, Petra, Gaby Hofer, Primus E Mullis, and Christa E Flück. 2007. “Pioglitazone Inhibits Androgen Production in NCI-H295R Cells by Regulating Gene Expression of CYP17 and HSD3B2.” Molecular Pharmacology 71 (3) (March): 787–98. doi:10.1124/mol.106.028902. http://www.ncbi.nlm.nih.gov/pubmed/17138841.
Kuhl, Adam J, Susan M Ross, and Kevin W Gaido. 2007. “CCAAT/enhancer Binding Protein Beta, but Not Steroidogenic Factor-1, Modulates the Phthalate-Induced Dysregulation of Rat Fetal Testicular Steroidogenesis.” Endocrinology 148 (12) (December): 5851–64. doi:10.1210/en.2007-0930. http://www.ncbi.nlm.nih.gov/pubmed/17884934.
Lapinskas, Paula J., Sherri Brown, Lisa M. Leesnitzer, Steven Blanchard, Cyndi Swanson, Russell C. Cattley, and J. Christopher Corton. 2005. “Role of PPARα in Mediating the Effects of Phthalates and Metabolites in the Liver.” Toxicology 207 (1): 149–163. http://www.sciencedirect.com/science/article/pii/S0300483X04005633.
Latini, Giuseppe, Egeria Scoditti, Alberto Verrotti, Claudio De Felice, and Marika Massaro. 2008. “Peroxisome Proliferator-Activated Receptors as Mediators of Phthalate-Induced Effects in the Male and Female Reproductive Tract: Epidemiological and Experimental Evidence.” PPAR Research 2008 (January): 359267. doi:10.1155/2008/359267. http://www.pubmedcentral.nih.gov/articlerender.fcgi?artid=2225463&tool=pmcentrez&rendertype=abstract.
Lehmann, Kim P, Suzanne Phillips, Madhabananda Sar, Paul M D Foster, and Kevin W Gaido. 2004. “Dose-Dependent Alterations in Gene Expression and Testosterone Synthesis in the Fetal Testes of Male Rats Exposed to Di (n-Butyl) Phthalate.” Toxicological Sciences : An Official Journal of the Society of Toxicology 81 (1) (September 1): 60–8. doi:10.1093/toxsci/kfh169. http://toxsci.oxfordjournals.org/content/81/1/60.abstract?ijkey=99364980d6548f969a82406deb6600873a38be36&keytype2=tf_ipsecsha.
Minge, Cadence E, Rebecca L Robker, and Robert J Norman. 2008. “PPAR Gamma: Coordinating Metabolic and Immune Contributions to Female Fertility.” PPAR Research 2008 (January): 243791. doi:10.1155/2008/243791. http://www.pubmedcentral.nih.gov/articlerender.fcgi?artid=2246065&tool=pmcentrez&rendertype=abstract.
Mu, Y M, T Yanase, Y Nishi, N Waseda, T Oda, A Tanaka, R Takayanagi, and H Nawata. 2000. “Insulin Sensitizer, Troglitazone, Directly Inhibits Aromatase Activity in Human Ovarian Granulosa Cells.” Biochemical and Biophysical Research Communications 271 (3) (May 19): 710–3. doi:10.1006/bbrc.2000.2701. http://www.ncbi.nlm.nih.gov/pubmed/10814527.
Mylchreest, Eve. 2000. “Dose-Dependent Alterations in Androgen-Regulated Male Reproductive Development in Rats Exposed to Di(n-Butyl) Phthalate during Late Gestation.” Toxicological Sciences 55 (1) (May 1): 143–151. doi:10.1093/toxsci/55.1.143. http://www.toxsci.oupjournals.org/cgi/doi/10.1093/toxsci/55.1.143.
Mylchreest, Eve, Russell C. Cattley, and Paul M. D. Foster. 1998. “Male Reproductive Tract Malformations in Rats Following Gestational and Lactational Exposure to Di( N -Butyl) Phthalate: An Antiandrogenic Mechanism?” Toxicological Sciences 43 (1) (May 1): 47–60. doi:10.1093/toxsci/43.1.47. http://toxsci.oxfordjournals.org/content/43/1/47.short?rss=1&ssource=mfc.
Peters, J M, M W Taubeneck, C L Keen, and F J Gonzalez. 1997. “Di(2-Ethylhexyl) Phthalate Induces a Functional Zinc Deficiency during Pregnancy and Teratogenesis That Is Independent of Peroxisome Proliferator-Activated Receptor-Alpha.” Teratology 56 (5) (November): 311–6. doi:10.1002/(SICI)1096-9926(199711)56:5<311::AID-TERA4>3.0.CO;2-#. http://www.ncbi.nlm.nih.gov/pubmed/9451755.
Shipley, Jonathan M, and David J Waxman. 2004. “Simultaneous, Bidirectional Inhibitory Crosstalk between PPAR and STAT5b.” Toxicology and Applied Pharmacology 199 (3) (October 15): 275–84. doi:10.1016/j.taap.2003.12.020. http://www.ncbi.nlm.nih.gov/pubmed/15364543.
Shultz, V. D. 2001. “Altered Gene Profiles in Fetal Rat Testes after in Utero Exposure to Di(n-Butyl) Phthalate.” Toxicological Sciences 64 (2) (December 1): 233–242. doi:10.1093/toxsci/64.2.233. http://toxsci.oxfordjournals.org/content/64/2/233.abstract?ijkey=b8af27acfe10695847a4e8a9b568882405d071ae&keytype2=tf_ipsecsha.
Thompson, Christopher J, Susan M Ross, Janan Hensley, Kejun Liu, Susanna C Heinze, S Stanley Young, and Kevin W Gaido. 2005. “Differential Steroidogenic Gene Expression in the Fetal Adrenal Gland versus the Testis and Rapid and Dynamic Response of the Fetal Testis to Di(n-Butyl) Phthalate.” Biology of Reproduction 73 (5) (November): 908–17. doi:10.1095/biolreprod.105.042382. http://www.ncbi.nlm.nih.gov/pubmed/15987825.
Veldhuis, Johannes D, George Zhang, and James C Garmey. 2002. “Troglitazone, an Insulin-Sensitizing Thiazolidinedione, Represses Combined Stimulation by LH and Insulin of de Novo Androgen Biosynthesis by Thecal Cells in Vitro.” The Journal of Clinical Endocrinology and Metabolism 87 (3) (March): 1129–33. doi:10.1210/jcem.87.3.8308. http://www.ncbi.nlm.nih.gov/pubmed/11889176.
Vierhapper, H, P Nowotny, and W Waldhäusl. 2003. “Reduced Production Rates of Testosterone and Dihydrotestosterone in Healthy Men Treated with Rosiglitazone.” Metabolism: Clinical and Experimental 52 (2) (February): 230–2. doi:10.1053/meta.2003.50028. http://www.ncbi.nlm.nih.gov/pubmed/12601638.
Ward, J M, J M Peters, C M Perella, and F J Gonzalez. 1998. “Receptor and Nonreceptor-Mediated Organ-Specific Toxicity of di(2-Ethylhexyl)phthalate (DEHP) in Peroxisome Proliferator-Activated Receptor Alpha-Null Mice.” Toxicologic Pathology 26 (2): 240–6. http://www.ncbi.nlm.nih.gov/pubmed/9547862.
Welsh, Michelle, Philippa T K Saunders, Mark Fisken, Hayley M Scott, Gary R Hutchison, Lee B Smith, and Richard M Sharpe. 2008. “Identification in Rats of a Programming Window for Reproductive Tract Masculinization, Disruption of Which Leads to Hypospadias and Cryptorchidism.” The Journal of Clinical Investigation 118 (4) (April): 1479–90. doi:10.1172/JCI34241. http://www.pubmedcentral.nih.gov/articlerender.fcgi?artid=2267017&tool=pmcentrez&rendertype=abstract.
Wood, Charles E, Micheal P Jokinen, Crystal L Johnson, Greg R Olson, Susan Hester, Michael George, Brian N Chorley, et al. 2014. “Comparative Time Course Profiles of Phthalate Stereoisomers in Mice.” Toxicological Sciences : An Official Journal of the Society of Toxicology 139 (1) (May): 21–34. doi:10.1093/toxsci/kfu025. http://www.ncbi.nlm.nih.gov/pubmed/24496636.